Pathway: galactarate degradation
Organism: Salmonella arizonae (strain ATCC BAA-731 / CDC346-86 / RSK2980)

Class: Carbohydrate acid metabolism

Sub-pathway: D-glycerate from galactarate
Step 2 of 3: 5-keto-4-deoxy-D-glucarate aldolase, gene garL (SARI_04368), UniProt A9MPQ4, EC 4.1.2.20
  5-dehydro-4-deoxy-D-glucarate = 2-hydroxy-3-oxopropanoate + pyruvate [RHEA:27726]
  2-dehydro-3-deoxy-D-glucarate = 2-hydroxy-3-oxopropanoate + pyruvate [RHEA:10268]
  Cofactors: Mg(2+)
  Function: Catalyzes the reversible retro-aldol cleavage of both 5-keto-4-deoxy-D-glucarate and 2-keto-3-deoxy-D-glucarate to pyruvate and tartronic semialdehyde.
  Evidence for the pathway: by sequence model
